MNXR134700: reaction in the MetaNetX namespace

Reaction: 104-1 = Tetrangomycin
Not balanced or not checked.
Compounds:
- 104-1 (MNXM13963; chebi:31050), C25H24O9, charge 0, SMILES C[C@H]1O[C@@H](C2=CC=C3C(=O)C4=C5C(=O)C[C@](C)(O)CC5=CC(O)=C4C(=O)C3=C2O)C[C@@H](O)[C@@H]1O
- Tetrangomycin (MNXM726659; keggC:C12396), C19H14O5, charge 0, SMILES CC1(O)CC(=O)C2=C(C=CC3=C2C(=O)C2=CC=CC(O)=C2C3=O)C1

The same reaction in each source database:
- ModelSEED rxn04492: Tetrangomycin = 104-1
